Caption: Immunogenic effects of radiation therapy. Radiation can augment anti-tumour immunity in several ways. Damage and death of cancer cells leads to release of tumour neoantigens and damage-associated molecular patterns (DAMPs) such as calreticulin, high motility group box 1 (HMGB1) protein, and ATP which activate dendritic cells (DCs) to prime and stimulate CD8+ T cells responsible for cancer cell detection and elimination. Moreover, radiation can increase the expression and alter the array of peptides presented on major histocompatibility (MHC) class I proteins, which CD8+ T cells use to identify transformed cells. Radiation-induced DNA damage can activate the cGAS-STING pathway leading to type I interferon production which enhances CD8+ T cell activity. Beyond local effects, radiation may induce systemic anti-tumour immunity if tumour-specific CD8+ T cells migrate to metastatic lesions; regression of distant tumour cells outside the radiation field is known as the abscopal effect.
Paper: Radiation and Immunotherapy in Upper Gastrointestinal Cancers: The Current State of Play. Noel E. Donlon, et al. Int J Mol Sci. 2021 Feb;22(3):1071. PMC7865314, F2
Pathway figure: Immunogenic effects of radiation therapy
